Amiodarone
Xenopus laevis, Comparative Toxicogenomics Database, MeSH D000638

Effects on cell and tissue processes:
- Amiodarone inhibits the reaction [Triiodothyronine results in increased hindlimb morphogenesis], in Body Regions (PMID 32956954)
- Amiodarone affects metamorphosis, in Body Regions (PMID 32956954)
